O1b-O2a:*-S4a:N2b-N2b
KEGG reaction class RC00883 (atom-type changes at the reaction centre, the different atoms and the matched atoms)

Substrate-product pairs:
  Benzyl-desulfoglucosinolate / Glucotropaeolin
  Glucobrassicin / Indolylmethyl-desulfoglucosinolate
  Glucoerucin / 4-Methylthiobutyl-desulfoglucosinolate
  Glucoiberverin / 3-Methylthiopropyl-desulfoglucosinolate
  Sinalbin / p-Hydroxybenzyldesulphoglucosinolate
  7-Methylthioheptyl glucosinolate / 7-Methylthioheptyl-desulfoglucosinolate
  8-Methylthiooctyl glucosinolate / 8-Methylthiooctyl-desulfoglucosinolate
  desulfo-Glucosinolate / Glucosinolate

Reactions:
  3'-Phosphoadenylyl sulfate + Desulfoglucotropeolin <=> Adenosine 3',5'-bisphosphate + Glucotropaeolin (R03214)
  Indolylmethyl-desulfoglucosinolate + 3'-Phosphoadenylyl sulfate <=> Glucobrassicin + Adenosine 3',5'-bisphosphate (R08167)
  p-Hydroxybenzyldesulphoglucosinolate + 3'-Phosphoadenylyl sulfate <=> Sinalbin + Adenosine 3',5'-bisphosphate (R08662)
  3-Methylthiopropyl-desulfoglucosinolate + 3'-Phosphoadenylyl sulfate <=> Glucoiberverin + Adenosine 3',5'-bisphosphate (R08669)
  4-Methylthiobutyl-desulfoglucosinolate + 3'-Phosphoadenylyl sulfate <=> Glucoerucin + Adenosine 3',5'-bisphosphate (R08671)
  desulfo-Glucosinolate + 3'-Phosphoadenylyl sulfate <=> Glucosinolate + Adenosine 3',5'-bisphosphate (R08688)
  3'-Phosphoadenylyl sulfate + 7-Methylthioheptyl-desulfoglucosinolate <=> Adenosine 3',5'-bisphosphate + 7-Methylthioheptyl glucosinolate (R11887)
  3'-Phosphoadenylyl sulfate + 8-Methylthiooctyl-desulfoglucosinolate <=> Adenosine 3',5'-bisphosphate + 8-Methylthiooctyl glucosinolate (R11888)

Pathways:
  Tryptophan metabolism (rn00380)
  Glucosinolate biosynthesis (rn00966)
  Metabolic pathways (rn01100)
  Biosynthesis of secondary metabolites (rn01110)
  2-Oxocarboxylic acid metabolism (rn01210)

Orthologs:
  aromatic desulfoglucosinolate sulfotransferase [EC:2.8.2.24] (K11821)
  aliphatic desulfoglucosinolate sulfotransferase [EC:2.8.2.38] (K22321)
